BECN1
Organism: Homo sapiens
Identifier: Q14457
Protein name: Beclin-1

Regulation collected from pathway and interaction resources:
- ULK1 (Serine/threonine-protein kinase ULK1) activates BECN1 [ARN, BioGRID, HINT, PhosphoSite, REACH, RLIMS-P, SIGNOR, SPIKE, Sparser; PMID 23685627, 28518135, 27693506, 28059666, 29313410, 28238651, 24191236, 24370004, 24834848, 24848530, 25026281, 25026296, 25373623, 25484070, 25545884, 25891078, 25982797, 26008601, 26108642, 26390974, 26546165, 26921696, 28301741, 29233870, 29233871, 29371398, 29734735, 29867359, 30292171, 30397185, 30767700, 31191364, 31208283, 31307584, 31634675, 31781334, 32033142, 32516305, 32518187, 32681102, 32974004, 34204202, 35053316, 29671878, 16940348, 17595159]
- BCL2 (Apoptosis regulator Bcl-2) inhibits BECN1 [ARN, BioGRID, HINT, HPRD, InnateDB, IntAct, Lit-BM-17, SIGNOR, SPIKE, Wang; PMID 16179260, 17438366, 19050071, 19273585, 19347031, 20622903, 23541952, 23954414, 24034250, 9765397, 20010695, 22205736, 22241963, 23115300, 23168911, 23316280, 24599950, 29157081, 29955058, 17446862, 18641390, 19180116, 19959994, 20711182, 21139567, 21358617, 24141421, 24472739, 29849149, 20889974, 21543763, 21971985, 22622204, 23479509, 23504944, 23564079, 25891078, 25984893, 28128446, 17643073, 18570871, 16799551, 16713569]
- PIK3C3 (Phosphatidylinositol 3-kinase catalytic subunit type 3) activates BECN1 [BioGRID, HINT, InnateDB, IntAct, Lit-BM-17, SIGNOR, SPIKE; PMID 16390869, 23315026, 36042481, 16179260, 17438366, 18628207, 18843052, 19050071, 19270696, 19379691, 19713971, 20562859, 20711182, 21936852, 23316280, 23332761, 23364696, 23954414, 24034250, 24056303, 24472739, 24785657, 25490155, 25594178, 26496610, 26783301, 27398911, 27513923, 28757208, 33422265, 35271311, 23974797, 24980959, 24980960, 25825496, 25906440, 28128446, 19270693]
- ATG14 (Beclin 1-associated autophagy-related key regulator) activates BECN1 [ARN, DIP, HINT, HuRI, InnateDB, IntAct, Lit-BM-17, REACH, SPIKE, Sparser; PMID 18843052, 19050071, 19270696, 20562859, 23954414, 24034250, 23112296, 27513923, 20711182, 21062745, 22081109, 22493499, 23332761, 25490155, 25594178, 26496610, 27383850, 28757208, 29866835, 33961781, 35271311, 32296183, 24980960, 25891078, 26108642, 30767700, 19223761, 19270693]
- UVRAG (UV radiation resistance-associated gene protein) activates (majority of sources) or inhibits BECN1 [ARN, BioGRID, DIP, HINT, HuRI, InnateDB, IntAct, Lit-BM-17, SIGNOR, SPIKE; PMID 16799551, 18641390, 18843052, 19050071, 19270696, 20562859, 23954414, 24034250, 24956373, 24056303, 21597469, 22081109, 22493499, 25490155, 26496610, 29866835, 33692360, 34386498, 35271311, 32296183, 27203177, 17106237, 21311563, 19172397]
- BCL2L1 (Bcl-2-like protein 1) inhibits (majority of sources) or activates BECN1 [BioGRID, ELM, HINT, HPRD, InnateDB, IntAct, LMPID, Lit-BM-17, SIGNOR, SPIKE; PMID 33931087, 17337444, 17446862, 17659302, 18628207, 18641390, 19049976, 19180116, 19713971, 24141421, 30626284, 33961781, 9765397, 24443581, 24115198, 22219388, 16713569]
- AMBRA1 (Activating molecule in BECN1-regulated autophagy protein 1) activates BECN1 [ARN, BioGRID, HINT, HPRD, InnateDB, IntAct, Lit-BM-17, SIGNOR, SPIKE; PMID 17589504, 20417604, 20562859, 23954414, 33562550, 20711182, 21358617, 23974797, 25438055, 20921139, 24587252, 25499913]
- EGFR (Epidermal growth factor receptor) inhibits BECN1 [IntAct, PhosphoSite, REACH, SIGNOR, Sparser, iPTMnet; PMID 24034250, 35512704, 29610308, 26071895, 26546165, 26692106, 28085066, 29152075, 30370269, 31752345, 34204202]
- RUBCN (Run domain Beclin-1-interacting and cysteine-rich domain-containing protein) inhibits BECN1 [BioGRID, HINT, InnateDB, IntAct, SPIKE; PMID 26876213, 19270696, 20562859, 22493499, 23954414, 24034250, 25594178, 33961781, 22423967, 19270693]
- STK4 (Serine/threonine-protein kinase 4) activates BECN1 [PhosphoSite, REACH, SIGNOR, Sparser, iPTMnet; PMID 24141421, 24834848, 25132912, 26546165, 27218122, 28101515, 29632474, 30626284, 33082313, 34204202]
- DAPK1 (Death-associated protein kinase 1) activates (majority of sources) or inhibits BECN1 [ACSN, ARN, PhosphoSite, REACH, SIGNOR, SPIKE, Sparser, Wang, dbPTM, iPTMnet, phosphoELM; PMID 19180116, 19395874, 26950124, 29717115, 30397185, 30906218, 31116076, 33809036, 34204202]
- DAPK3 (Death-associated protein kinase 3) acts on BECN1 [PhosphoSite, REACH, Sparser; PMID 23878393, 25693418, 26994142, 29079782, 30057310, 31220095, 31696776, 32187724, 33425768]
- BECN1 (Beclin-1) activates BECN1 [HINT, InnateDB, Lit-BM-17, SPIKE; PMID 18641390, 19270696, 20562859, 24034250, 27383850, 19050071, 20501938]
- MAPKAPK2 (MAP kinase-activated protein kinase 2) activates BECN1 [PhosphoSite, REACH, RLIMS-P, SIGNOR, Sparser, iPTMnet; PMID 25693418, 26546165, 29371398, 30767700, 31877888]
- GOPC (Golgi-associated PDZ and coiled-coil motif-containing protein) activates BECN1 [HINT, HPRD, InnateDB, Lit-BM-17, SIGNOR, SPIKE; PMID 12372286, 19837375, 21311563, 16713569]
- MAPKAPK3 (MAP kinase-activated protein kinase 3) activates BECN1 [PhosphoSite, REACH, RLIMS-P, SIGNOR, Sparser, iPTMnet; PMID 25693418, 26546165, 30767700, 31877888]
- SH3GLB1 (Endophilin-B1) activates BECN1 [HINT, InnateDB, SIGNOR; PMID 17891140, 20562859, 24056303, 21311563]
- MCL1 (Induced myeloid leukemia cell differentiation protein Mcl-1) inhibits BECN1 [BioGRID, HINT, SPIKE; PMID 21139567, 17446862, 21353614]
- NEDD4 (E3 ubiquitin-protein ligase NEDD4) activates BECN1 [Lit-BM-17, SIGNOR; PMID 21936852, 28128446, 29251248]
- ROCK1 (Rho-associated protein kinase 1) activates BECN1 [REACH, SIGNOR, Sparser; PMID 23877263, 25944062, 27593926]
- TAB2 (TGF-beta-activated kinase 1 and MAP3K7-binding protein 2) acts on BECN1 [IntAct, Lit-BM-17, Sparser; PMID 22081109, 21976705, 29875204]
- VMP1 (Vacuole membrane protein 1) activates BECN1 [ARN, HINT, InnateDB, SPIKE; PMID 19056683, 23316280, 17940279]
- AKT1 (RAC-alpha serine/threonine-protein kinase) inhibits BECN1 [HINT, PhosphoSite, REACH, SIGNOR, Sparser, iPTMnet; PMID 23112296, 31852899]
- PRKAA1 (5'-AMP-activated protein kinase catalytic subunit alpha-1) acts on BECN1 [PhosphoSite, Sparser; PMID 27304906, 30057310]
- ATM (Serine-protein kinase ATM) acts on BECN1 [PhosphoSite; PMID 31260798]
- ATXN3 (Ataxin-3) activates BECN1 [IntAct, KEGG-MEDICUS; PMID 28445460]
- CAMK2A (Calcium/calmodulin-dependent protein kinase type II subunit alpha) acts on BECN1 [PhosphoSite; PMID 24685158]
- CHEK2 (Serine/threonine-protein kinase Chk2) activates BECN1 [PhosphoSite, REACH, SIGNOR, iPTMnet; PMID 32187724]
- CSNK1G2 (Casein kinase I isoform gamma-2) acts on BECN1 [ELM, PhosphoSite, iPTMnet; PMID 26008601]
- CUL3+RBX1+SKP1 complex inhibits BECN1 [SIGNOR; PMID 26687681]
- HMGB1 (High mobility group protein B1) inhibits BECN1 [ARN, SPIKE; PMID 20819940]
- JAK2 (Tyrosine-protein kinase JAK2) activates BECN1 [REACH, SIGNOR, Sparser; PMID 34131122]
- KLHL20 (Kelch-like protein 20) inhibits BECN1 [SIGNOR; PMID 26687681]
- MAPK8 (Mitogen-activated protein kinase 8) acts on BECN1 [ARN; PMID 19060920]
- PINK1 (Serine/threonine-protein kinase PINK1, mitochondrial) activates BECN1 [InnateDB, SPIKE; PMID 20057503]
- PTK2 (Focal adhesion kinase 1) acts on BECN1 [PhosphoSite, REACH, RLIMS-P; PMID 27994061]
- RELA (Transcription factor p65) activates BECN1 [ARN, Wang; PMID 19289499]
- STYK1 (Tyrosine-protein kinase STYK1) activates BECN1 [PhosphoSite, REACH, SIGNOR, iPTMnet; PMID 31696776]
- TNFAIP3 (Tumor necrosis factor alpha-induced protein 3) inhibits BECN1 [SPIKE; PMID 20501938]
- TP63 (Tumor protein 63) acts on BECN1 [ARN; PMID 22356768]
- TRAF6 (TNF receptor-associated factor 6) activates BECN1 [SPIKE; PMID 20501938]
- ULK2 (Serine/threonine-protein kinase ULK2) acts on BECN1 [PhosphoSite, REACH; PMID 23685627]
- USP10 (Ubiquitin carboxyl-terminal hydrolase 10) activates BECN1 [SIGNOR; PMID 21962518]
- USP13 (Ubiquitin carboxyl-terminal hydrolase 13) activates BECN1 [SIGNOR; PMID 21962518]
- XBP1 (X-box-binding protein 1) acts on BECN1 [ARN; PMID 23184933]
- Signalling regulators without a cited paper, each activates BECN1: EPM2A+NHLRC1 [KEGG-MEDICUS]
- RELA (Transcription factor p65) induces transcription of BECN1 [ExTRI, NTNU.Curated; PMID 19289499, 19458474]
- ACSS2 (Acetyl-coenzyme A synthetase, cytoplasmic) induces transcription of BECN1 [SIGNOR; PMID 28552616]
- ADNP (Activity-dependent neuroprotector homeobox protein) induces transcription of BECN1 [SIGNOR; PMID 24365867]
- ATF3 (Cyclic AMP-dependent transcription factor ATF-3) represses transcription of BECN1 [ExTRI, NTNU.Curated; PMID 24550138]
- JUN (Transcription factor Jun) induces transcription of BECN1 [ExTRI, TRRUST, DoRothEA confidence D; PMID 19060920]
- RELB (Transcription factor RelB) induces transcription of BECN1 [ExTRI, NTNU.Curated; PMID 24316970]
- STAT3 (Signal transducer and activator of transcription 3) represses transcription of BECN1 [ExTRI, IntAct, NTNU.Curated, DoRothEA confidence D; PMID 24760274]
- TFEB (Transcription factor EB) induces transcription of BECN1 [SIGNOR; PMID 28552616]
- hsa-miR-30a-5p targets the mRNA of BECN1 [miRDeathDB, miRTarBase, ncRDeathDB; PMID 19535919, 22157765, 22395361, 26463633, 26488467, 26708607, 34203465, 22617440, 22902544, 23326547, 23660952, 24676932, 25620738, 25712526]
- hsa-miR-30a-3p targets the mRNA of BECN1 [miRDeathDB, ncRDeathDB; PMID 19535919, 22157765, 22395361, 22617440, 22902544, 23326547, 23660952, 24676932, 25620738, 25712526]
- hsa-miR-376b-3p targets the mRNA of BECN1 [miRDeathDB, miRTarBase, ncRDeathDB; PMID 22248718, 22248719, 22902544, 24358205]
- hsa-miR-17-5p targets the mRNA of BECN1 [ncRDeathDB; PMID 24755562, 25435430]
- hsa-miR-199a-5p targets the mRNA of BECN1 [miRTarBase, ncRDeathDB; PMID 23337876, 27895792]
- hsa-miR-216b-5p targets the mRNA of BECN1 [miRTarBase, ncRDeathDB; PMID 24681041, 27158405]
- hsa-miR-30c targets the mRNA of BECN1 [miRTarBase, ncRDeathDB; PMID 26209295, 23326547]
- hsa-miR-30d-3p targets the mRNA of BECN1 [ncRDeathDB; PMID 23274497, 24345332]
- hsa-miR-30d-5p targets the mRNA of BECN1 [miRTarBase, ncRDeathDB; PMID 23274497, 24345332]
- hsa-miR-519a-3p targets the mRNA of BECN1 [miRDeathDB, ncRDeathDB; PMID 22356768, 22902544]
- hsa-miR-519a-5p targets the mRNA of BECN1 [miRDeathDB, ncRDeathDB; PMID 22356768, 22902544]
- hsa-miR-100 targets the mRNA of BECN1 [ncRDeathDB; PMID 23622248]
- hsa-miR-100* targets the mRNA of BECN1 [ncRDeathDB; PMID 23622248]
- hsa-miR-1249-5p targets the mRNA of BECN1 [miRTarBase; PMID 33732328]
- hsa-miR-130a targets the mRNA of BECN1 [ncRDeathDB; PMID 24750349]
- hsa-miR-130a-5p targets the mRNA of BECN1 [ncRDeathDB; PMID 24750349]
- hsa-miR-17-3p;hsa-miR-17* targets the mRNA of BECN1 [ncRDeathDB; PMID 25435430]
- hsa-miR-181a-2-3p targets the mRNA of BECN1 [ncRDeathDB; PMID 22356768]
- hsa-miR-181a-5p targets the mRNA of BECN1 [ncRDeathDB; PMID 22356768]
- hsa-miR-191 targets the mRNA of BECN1 [ncRDeathDB; PMID 25685068]
- hsa-miR-191-3p targets the mRNA of BECN1 [ncRDeathDB; PMID 25685068]
- hsa-miR-20;hsa-miR-20a targets the mRNA of BECN1 [ncRDeathDB; PMID 25485521]
- hsa-miR-20a-3p targets the mRNA of BECN1 [ncRDeathDB; PMID 25485521]
- hsa-miR-21 targets the mRNA of BECN1 [ncRDeathDB; PMID 23834154]
- hsa-miR-21* targets the mRNA of BECN1 [ncRDeathDB; PMID 23834154]
- hsa-miR-213;hsa-miR-181a* targets the mRNA of BECN1 [ncRDeathDB; PMID 22356768]
- hsa-miR-216a-3p targets the mRNA of BECN1 [ncRDeathDB; PMID 24481443]
- hsa-miR-216a-5p targets the mRNA of BECN1 [miRTarBase, ncRDeathDB; PMID 24481443]
- hsa-miR-216b-3p targets the mRNA of BECN1 [ncRDeathDB; PMID 24681041]
- hsa-miR-30b* targets the mRNA of BECN1 [ncRDeathDB; PMID 22647547]
- hsa-miR-30b-5p targets the mRNA of BECN1 [miRTarBase, ncRDeathDB; PMID 22647547]
- hsa-miR-30e-5p;hsa-miR-30e targets the mRNA of BECN1 [miRTarBase; PMID 32688283]
- hsa-miR-374a-3p targets the mRNA of BECN1 [ncRDeathDB; PMID 22356768]
- hsa-miR-374a-5p targets the mRNA of BECN1 [ncRDeathDB; PMID 22356768]
- hsa-miR-376a* targets the mRNA of BECN1 [ncRDeathDB; PMID 24358205]
- hsa-miR-376a-2-5p targets the mRNA of BECN1 [ncRDeathDB; PMID 24358205]
- hsa-miR-376a-3p targets the mRNA of BECN1 [ncRDeathDB; PMID 24358205]
- hsa-miR-630 targets the mRNA of BECN1 [ncRDeathDB; PMID 22356768]
- hsa-miR-9-3p targets the mRNA of BECN1 [ncRDeathDB; PMID 25487826]
- Phosphorylation at Ser15 by ULK1 [PhosphoSite, REACH, Sparser; PMID 23685627, 24191236, 24370004, 24834848, 24848530, 25026281, 25026296, 25373623, 25484070, 25545884, 25891078, 25982797, 26008601, 26108642, 26390974, 26546165, 26921696, 28238651, 28301741, 29233870, 29233871, 29371398, 29734735, 29867359, 30292171, 31307584, 31634675, 31781334, 32033142, 32518187, 32681102, 32974004, 34204202, 35053316]
- Phosphorylation at Ser30 by ULK1 [PhosphoSite, REACH, RLIMS-P, Sparser; PMID 29313410, 29371398, 30767700, 31191364, 31208283, 32516305, 34204202, 35053316]; ULK2 [PhosphoSite]
- Phosphorylation at Thr57 by ATM [PhosphoSite]
- Phosphorylation at Ser90 by MAPKAPK2 [PhosphoSite, REACH, RLIMS-P, SIGNOR, Sparser; PMID 25693418, 26546165, 29371398, 30767700, 31877888]; MAPKAPK3 [PhosphoSite, REACH, RLIMS-P, SIGNOR, Sparser; PMID 25693418, 26546165, 30767700, 31877888]; DAPK3 [PhosphoSite, REACH, Sparser; PMID 26994142, 33425768]; STYK1 [PhosphoSite, REACH, SIGNOR; PMID 31696776]; CHEK2 [PhosphoSite, REACH, SIGNOR; PMID 32187724]; PRKAA1 [PhosphoSite, Sparser; PMID 30057310]; CAMK2A [PhosphoSite]
- Phosphorylation at Ser93 by CHEK2 [PhosphoSite, REACH, SIGNOR; PMID 32187724]; PRKAA1 [PhosphoSite, Sparser; PMID 30057310]; STYK1 [PhosphoSite]; CAMK2A [PhosphoSite]
- Phosphorylation at Ser96 by ULK1 [PhosphoSite, REACH; PMID 28238651, 30397185]; CAMK2A [PhosphoSite]; PRKAA1 [PhosphoSite]
- Phosphorylation at Thr108 by STK4 [PhosphoSite, REACH, SIGNOR, Sparser; PMID 24141421, 24834848, 25132912, 26546165, 27218122, 28101515, 29632474, 30626284, 33082313, 34204202]
- Phosphorylation at Thr119 by DAPK1 [KEA, PhosphoSite, REACH, SIGNOR, Sparser, dbPTM, phosphoELM; PMID 19180116, 19395874, 26950124, 29717115, 30397185, 30906218, 31116076, 33809036, 34204202]; ROCK1 [REACH, SIGNOR, Sparser; PMID 23877263, 25944062, 27593926]
- Phosphorylation at Tyr229 by EGFR [PhosphoSite, REACH, Sparser; PMID 26071895, 26546165, 26692106, 29152075, 30370269, 34204202]
- Phosphorylation at Tyr233 by EGFR [PhosphoSite, REACH, SIGNOR, Sparser; PMID 24034250, 26071895, 26546165, 26692106, 29152075, 30370269, 31752345]; PTK2 [PhosphoSite, REACH, RLIMS-P; PMID 27994061]
- Phosphorylation at Ser234 by AKT1 [PhosphoSite, REACH, SIGNOR, Sparser; PMID 31852899]
- Phosphorylation at Ser279 by ULK1 [PhosphoSite]
- Phosphorylation at Ser295 by AKT1 [PhosphoSite, REACH, SIGNOR; PMID 31852899]
- Phosphorylation at Tyr333 by JAK2 [PhosphoSite, REACH, SIGNOR, Sparser; PMID 34131122]
- Phosphorylation at Ser337 by ULK1 [PhosphoSite]
- Phosphorylation at Tyr352 by EGFR [PhosphoSite, REACH, Sparser; PMID 26071895, 26546165, 26692106, 28085066, 29152075]
- Phosphorylation at Thr388 by PRKAA1 [PhosphoSite]
- Phosphorylation at Thr406 by CSNK1G2 [PhosphoSite]
- Phosphorylation at Ser409 by CSNK1G2 [PhosphoSite]
- Binding partners, no direction known: AFG3L2 [SPIKE; PMID 20562859]; DZIP3 [SPIKE; PMID 20562859]; GABARAPL1 [ELM, HINT; PMID 30767700]; GFI1B [HPRD, SPIKE; PMID 16713569]; GRB2 [HINT, IntAct; PMID 38182563, 32814053]; GSPT1 [SPIKE; PMID 20562859]; HTT [HINT, IntAct; PMID 28445460, 32814053]; ITPR1 [HINT, InnateDB; PMID 19325567, 22082873]; PTOV1 [SPIKE; PMID 20562859]; RUBCNL [HINT, SPIKE; PMID 20562859, 33961781]; SEH1L [SPIKE; PMID 20562859]; SGF29 [HINT, HuRI, IntAct; PMID 33961781, 32296183]; SLC27A4 [SPIKE; PMID 20562859]; SMC1A [SPIKE; PMID 20562859]; SMC3 [SPIKE; PMID 20562859]; TAB3 [IntAct, Lit-BM-17; PMID 22081109, 21976705]; TBC1D7 [SPIKE; PMID 20562859]; TP53BP2 [SPIKE; PMID 20562859]; TRABD [SPIKE; PMID 20562859]; TSC1 [HINT, SPIKE; PMID 20562859]; USP11 [SPIKE; PMID 20562859]; WASHC1 [HINT, Lit-BM-17; PMID 23974797, 24980959]; XPO1 [HPRD, SPIKE; PMID 11309306, 16713569]

Intercellular roles and location: intracellular
SIGNOR pathways: Autophagy